# thymidylate kinase (TMPK, UniProt Q0WW55)

Organism: Arabidopsis thaliana
EC: 2.7.4.9

## Function
Thymidylate kinase is an enzyme in the cytosol that catalyzes a reaction in the pyrimidine deoxyribonucleosides salvage pathway whereby dTMP is converted into dTDP.

## Reactions catalysed
5-Thymidylic acid + Adenosine triphosphate => dTDP + Adenosine diphosphate